Regulator: GATA2
Type: protein
Organism: Homo sapiens
Identifier: P23769
Protein name: Endothelial transcription factor GATA-2

Targets:
GATA2 up-regulates the activity of Mast-Cell_diff (phenotype) (indirect). PMID 25801432
GATA2 up-regulates the activity of Megakaryocyte_differentiation (phenotype) (indirect). PMID 21605981
GATA2 down-regulates Adipogenesis (phenotype) (indirect). PMID 11021798
GATA2 down-regulates the activity of PPARG. PMID 20510530
GATA2 up-regulates the activity of ETV2 by binding. PMID 24583263
GATA2 down-regulates the activity of SPI1 by binding. PMID 10411939
GATA2 increases the expression of GATA1 by transcriptional regulation (indirect). PMID 21853041, PMID 12432220
GATA2 increases the expression of GATA2 by transcriptional regulation (indirect). PMID 27545880
GATA2 increases the expression of KLF1 by transcriptional regulation (indirect). PMID 8195185
GATA2 increases the expression of SPI1 by transcriptional regulation (indirect). PMID 24583263
GATA2 increases the expression of TRH by transcriptional regulation. PMID 33201916
GATA2 increases the expression of TSHB by transcriptional regulation. PMID 9305891
GATA2 down-regulates the quantity of CYBB by transcriptional regulation. PMID 10734088
GATA2 down-regulates the quantity of PPARG by transcriptional regulation. PMID 19772889